An enzyme

Name of this enzyme: Transferred to 1.4.99.6
EC 1.4.99.1
Class: Oxidoreductases > Acting on the CH-NH2 group of donors > With unknown physiological acceptors

[Comment]
Transferred entry: D-amino-acid dehydrogenase. Now listed as EC 1.4.99.6, D-arginine dehydrogenase

[History]
EC 1.4.99.1 created 1972, deleted 2015
